iodopravadoline
Cricetulus griseus, Comparative Toxicogenomics Database, MeSH C094023

Interactions in context:
- iodopravadoline inhibits the reaction [[anandamide co-treated with CNR2 protein] results in increased phosphorylation of MAPK1 protein] (PMID 31901889)
- iodopravadoline inhibits the reaction [[anandamide co-treated with CNR2 protein] results in increased phosphorylation of MAPK3 protein] (PMID 31901889)
- iodopravadoline inhibits the reaction [[celastrol co-treated with CNR2 protein] results in increased phosphorylation of MAPK1 protein] (PMID 31901889)
- iodopravadoline inhibits the reaction [[celastrol co-treated with CNR2 protein] results in increased phosphorylation of MAPK3 protein] (PMID 31901889)
